MNXR154932: Baeyer-villiger monooxygenase

Reaction: 2 Decanone (MNXM1092751) + O2 (MNXM735438) + NADPH (MNXM738702) = Octyl acetate (MNXM1093469) + NADP(+) (MNXM5) + H2O (WATER)
Not balanced or not checked.
Compounds:
- 2 Decanone (MNXM1092751; biggM:d2one)
- O2 (MNXM735438; chebi:15379), O2, charge 0, SMILES O=O
- NADPH (MNXM738702; chebi:57783), C21H26N7O17P3, charge -4, SMILES NC(=O)C1=CN([C@@H]2O[C@H](COP(=O)([O-])OP(=O)([O-])OC[C@H]3O[C@@H](N4C=NC5=C4N=CN=C5N)[C@H](OP(=O)([O-])[O-])[C@@H]3O)[C@@H](O)[C@H]2O)C=CC1
- Octyl acetate (MNXM1093469; biggM:ocac)
- NADP(+) (MNXM5; chebi:58349), C21H25N7O17P3, charge -3, SMILES NC(=O)C1=CC=C[N+]([C@@H]2O[C@H](COP(=O)([O-])OP(=O)([O-])OC[C@H]3O[C@@H](N4C=NC5=C4N=CN=C5N)[C@H](OP(=O)([O-])[O-])[C@@H]3O)[C@@H](O)[C@H]2O)=C1
- H2O (WATER; mnx:WATER), H2O, charge 0, SMILES [H]O[H]

The same reaction in each source database:
- BiGG BVMO2 (Baeyer-villiger monooxygenase): H2O H2O + Nicotinamide adenine dinucleotide phosphate + Octyl acetate = H+ + Nicotinamide adenine dinucleotide phosphate - reduced + O2 O2 + 2 Decanone
